Organism: Homo sapiens

Complexes listed under this subunit:
- [this subunit] x2 [PDB; PDB:7ped]

Subunit: DEPTOR